L-Hyoscyamine
KEGG compound C02046
Also called: L-Tropine tropate; Daturine; Duboisine

[Properties]
- Formula: C17H23NO3
- Exact mass: 289.1678
- Mol weight: 289.37

[Reactions]
- Tropate + Tropine <=> L-Hyoscyamine + H2O (R03564)
- L-Hyoscyamine + 2-Oxoglutarate + Oxygen <=> (6S)-Hydroxyhyoscyamine + Succinate + CO2 (R03812, EC 1.14.11.11)
- Hyoscyamine aldehyde <=> L-Hyoscyamine (R08434)

[Pathways]
- Tropane, piperidine and pyridine alkaloid biosynthesis (map00960)
- Biosynthesis of alkaloids derived from ornithine, lysine and nicotinic acid (map01064)
- Metabolic pathways (map01100)
- Biosynthesis of secondary metabolites (map01110)

[Classification]
- Phytochemical compounds > Alkaloids > Alkaloids derived from ornithine > Tropane alkaloids
- Natural toxins > Phytotoxins > Alkaloids > Tropan alkaloids

[Comment]
- Same as: D00147

[Cross-references]
- CAS: 101-31-5
- PubChem: 5135
- ChEBI: 17486
- KNApSAcK: C00002293
- PDB-CCD: HYO[PDBj]
- J-GLOBAL: J9.268A
